Curated chemical-gene interactions, Comparative Toxicogenomics Database
Organism: Mus musculus

The compound results in increased expression of mRNA:
- Aldh3a1, Cyp1a1, Nqo1 (PMID 26558468)

The compound affects the localization of protein:
- Ahr (PMID 26558468)

The compound binds to protein:
- Alb (PMID 12385719)

The compound results in increased metabolism of protein:
- Keap1 (PMID 21384861)

The compound results in increased activity of protein:
- Nfe2l2 (PMID 21384861)

Interactions in context:
- the compound promotes the reaction [AHR protein binds to ARNT protein] (PMID 26558468, 27853106)
- the compound promotes the reaction [AHR protein binds to CYP1A1 enhancer] (PMID 26558468)
- AHR protein affects the reaction [the compound results in increased expression of CYP1A1 mRNA] (PMID 26558468)
- the compound promotes the reaction [POLR2A protein binds to CYP1A1 protein] (PMID 26558468)
- 2-methyl-2H-pyrazole-3-carboxylic acid (2-methyl-4-o-tolylazophenyl)amide inhibits the reaction [the compound results in increased expression of CYP1A1 mRNA] (PMID 26558468)
- the compound inhibits the reaction [lipopolysaccharide, E coli O55-B5 results in increased activity of IKBKB protein] (PMID 21139339)
- KEAP1 protein affects the susceptibility to the compound (PMID 21384861)
- [NFE2L2 affects the susceptibility to sulforaphane] which affects the susceptibility to the compound (PMID 19303893)
- NFE2L2 protein affects the susceptibility to the compound (PMID 21384861)
- NFE2L2 protein promotes the reaction [sulforaphane results in decreased susceptibility to the compound] (PMID 20932822)
- the compound inhibits the reaction [lipopolysaccharide, E coli O55-B5 results in increased phosphorylation of and results in increased degradation of NFKBIA protein] (PMID 21139339)
- the compound inhibits the reaction [[lipopolysaccharide, E coli O55-B5 results in increased expression of NOS2 protein] which results in increased chemical synthesis of Nitric Oxide] (PMID 21139339)
- NQO1 protein results in increased reduction of the compound (PMID 21384861)
- the compound inhibits the reaction [lipopolysaccharide, E coli O55-B5 results in increased localization of and results in increased activity of RELA protein] (PMID 21139339)

Compound: 1,2-naphthoquinone (MeSH C040756)
